iAM_Pb448: Inositol phosphate metabolism
Organism: Plasmodium berghei
6 reactions and 7 genes.
The model file names no subsystems; reactions are grouped by the subsystem or pathway that their identifiers have in BiGG, VMH, KEGG or MetaCyc, so a group may be only a fragment of its pathway.

1. 1D-myo-inositol-3-phosphate lyase (isomerizing), EC 5.5.1.4
   D-Glucose 6-phosphate <=> 1D-myo-Inositol 3-phosphate  (cytosol)
   Genes: PBANKA_111140

2. 1D-myo-Inositol 3-phosphate phosphohydrolase, EC 3.1.3.25
   H2O + 1D-myo-Inositol 3-phosphate => Myo-Inositol + Phosphate  (cytosol)
   Genes: PBANKA_122770 or PBANKA_080320

3. ATP:1D-myo-inositol-1,4,5-trisphosphate 6-phosphotransferase
   ATP + 1D myo Inositol 1 4 5 trisphosphate => ADP + H+ + 1D myo Inositol 1 4 5 6 tetrakisphosphate  (cytosol)
   Genes: PBANKA_141460 or PBANKA_133540 or PBANKA_111440

4. D-myo-Inositol-1,4,5-trisphosphate 5-phosphohydrolase
   H2O + 1D myo Inositol 1 4 5 trisphosphate => 1D-myo-Inositol 1,4-bisphosphate + Phosphate  (cytosol)
   Genes: PBANKA_113080 or PBANKA_122770

5. D-myo-Inositol-1,4-bisphosphate 1-phosphohydrolase, EC 3.1.3.57
   H2O + 1D-myo-Inositol 1,4-bisphosphate => 1D-myo-Inositol 4-phosphate + Phosphate  (cytosol)

6. 1D-myo-Inositol 4-phosphate phosphohydrolase, EC 3.1.3.25
   H2O + 1D-myo-Inositol 4-phosphate => Myo-Inositol + Phosphate  (cytosol)

Genes: PBANKA_122770, PBANKA_080320, PBANKA_111140, PBANKA_141460, PBANKA_133540, PBANKA_111440, PBANKA_113080